RHEA:54260: L-asparaginyl-[protein] + 2-oxoglutarate + O2 = (3S)-3-hydroxy-L-asparaginyl-[protein] + succinate + CO2

Left side:
- L-asparaginyl-[protein]: GENERIC:12804; reactive part L-asparagine residue (CHEBI:50347)
- 2-oxoglutarate [2-oxoglutarate(2−)]: CHEBI:16810; formula C5H4O5, charge -2; SMILES O=C([O-])CCC(=O)C(=O)[O-]
- O2 [dioxygen]: CHEBI:15379; formula O2, charge 0; SMILES O=O
Right side:
- (3S)-3-hydroxy-L-asparaginyl-[protein]: GENERIC:13841; reactive part (3S)-3-hydroxy-L-asparagine residue (CHEBI:138107)
- succinate [succinate(2−)]: CHEBI:30031; formula C4H4O4, charge -2; SMILES O=C([O-])CCC(=O)[O-]
- CO2 [carbon dioxide]: CHEBI:16526; formula CO2, charge 0; SMILES O=C=O
Reaction SMILES (left to right): *N[C@@H](CC(N)=O)C(*)=O.O=C([O-])CCC(=O)C(=O)[O-].O=O>>*N[C@H](C(*)=O)[C@H](O)C(N)=O.O=C([O-])CCC(=O)[O-].O=C=O
Status: approved, chemically balanced.
Gene Ontology function: GO:0036140 [protein]-asparagine 3-dioxygenase activity
General form of 2 reaction(s):
- L-asparaginyl-[hypoxia-inducible factor alpha subunit] + 2-oxoglutarate + O2 = (3S)-3-hydroxy-L-asparaginyl-[hypoxia-inducible factor alpha subunit] + succinate + CO2 (RHEA:54268)
- L-asparaginyl-[ankyrin-repeat domain protein] + 2-oxoglutarate + O2 = (3S)-3-hydroxy-L-asparaginyl-[ankyrin-repeat domain protein] + succinate + CO2 (RHEA:54272)

Literature: PMID:11773073
